Alpha-ribazole biosynthesis in Brucella suis biovar 1 (strain 1330)

Class: Nucleoside biosynthesis

Sub-pathway: alpha-ribazole from 5,6-dimethylbenzimidazole
Step 1 of 2: Nicotinate-nucleotide--dimethylbenzimidazole phosphoribosyltransferase, gene cobT (BR0867), UniProt Q8G155, EC 2.4.2.21
  5,6-dimethylbenzimidazole + nicotinate beta-D-ribonucleotide = alpha-ribazole 5'-phosphate + nicotinate + H(+) [RHEA:11196]
  Evidence for the pathway: by sequence model
